# FZD10
Organism: Homo sapiens

Complexes listed under this subunit:
- FZD10 x2 [PDB; PDB:7x8q, PDB:7x8t]